# GABRA6+GABRB3+GABRD
Organism: Homo sapiens

Ligands in cell-cell communication lists:
- GABA (made or released through SLC32A1+GAD1): listed by CellPhoneDB v5; Signaling by GABA; ligand-receptor
- GABA (made or released through SLC32A1+GAD2): listed by CellPhoneDB v5; Signaling by GABA; ligand-receptor
- GABA (made or released through SLC6A1+GAD1): listed by CellPhoneDB v5; Signaling by GABA; ligand-receptor
- GABA (made or released through SLC6A1+GAD2): listed by CellPhoneDB v5; Signaling by GABA; ligand-receptor
- GABA (made or released through SLC6A11+GAD1): listed by CellPhoneDB v5; Signaling by GABA; ligand-receptor
- GABA (made or released through SLC6A11+GAD2): listed by CellPhoneDB v5; Signaling by GABA; ligand-receptor
- GABA (made or released through SLC6A12+GAD1): listed by CellPhoneDB v5; Signaling by GABA; ligand-receptor
- GABA (made or released through SLC6A12+GAD2): listed by CellPhoneDB v5; Signaling by GABA; ligand-receptor
- GABA (made or released through SLC6A13+GAD1): listed by CellPhoneDB v5; Signaling by GABA; ligand-receptor
- GABA (made or released through SLC6A13+GAD2): listed by CellPhoneDB v5; Signaling by GABA; ligand-receptor
- GABA (made or released through SLC6A6+GAD1): listed by CellPhoneDB v5; Signaling by GABA; ligand-receptor
- GABA (made or released through SLC6A6+GAD2): listed by CellPhoneDB v5; Signaling by GABA; ligand-receptor
- GABA (made or released through SLC6A8+GAD1): listed by CellPhoneDB v5; Signaling by GABA; ligand-receptor
- GABA (made or released through SLC6A8+GAD2): listed by CellPhoneDB v5; Signaling by GABA; ligand-receptor
- GAD1+SLC32A1: listed by OmniPath ligrecextra; PMID 23038269, 34417930
- GAD1+SLC6A1: listed by OmniPath ligrecextra; PMID 23038269, 34417930
- GAD1+SLC6A11: listed by OmniPath ligrecextra; PMID 23038269, 34417930
- GAD1+SLC6A12: listed by OmniPath ligrecextra; PMID 23038269, 34417930
- GAD1+SLC6A13: listed by OmniPath ligrecextra; PMID 23038269, 34417930
- GAD1+SLC6A6: listed by OmniPath ligrecextra; PMID 23038269, 34417930
- GAD1+SLC6A8: listed by OmniPath ligrecextra; PMID 23038269, 34417930
- GAD2+SLC32A1: listed by OmniPath ligrecextra; PMID 23038269, 34417930
- GAD2+SLC6A1: listed by OmniPath ligrecextra; PMID 23038269, 34417930
- GAD2+SLC6A11: listed by OmniPath ligrecextra; PMID 23038269, 34417930
- GAD2+SLC6A12: listed by OmniPath ligrecextra; PMID 23038269, 34417930
- GAD2+SLC6A13: listed by OmniPath ligrecextra; PMID 23038269, 34417930
- GAD2+SLC6A6: listed by OmniPath ligrecextra; PMID 23038269, 34417930
- GAD2+SLC6A8: listed by OmniPath ligrecextra; PMID 23038269, 34417930
- SLC32A1+GAD1: listed by CellChatDB v2; GABA-A signalling; non-protein signaling; PMID 34417930, 23038269
- SLC32A1+GAD2: listed by CellChatDB v2; GABA-A signalling; non-protein signaling; PMID 34417930, 23038269
- SLC6A1+GAD1: listed by CellChatDB v2; GABA-A signalling; non-protein signaling; PMID 34417930, 23038269
- SLC6A1+GAD2: listed by CellChatDB v2; GABA-A signalling; non-protein signaling; PMID 34417930, 23038269
- SLC6A11+GAD1: listed by CellChatDB v2; GABA-A signalling; non-protein signaling; PMID 34417930, 23038269
- SLC6A11+GAD2: listed by CellChatDB v2; GABA-A signalling; non-protein signaling; PMID 34417930, 23038269
- SLC6A12+GAD1: listed by CellChatDB v2; GABA-A signalling; non-protein signaling; PMID 34417930, 23038269
- SLC6A12+GAD2: listed by CellChatDB v2; GABA-A signalling; non-protein signaling; PMID 34417930, 23038269
- SLC6A13+GAD1: listed by CellChatDB v2; GABA-A signalling; non-protein signaling; PMID 34417930, 23038269
- SLC6A13+GAD2: listed by CellChatDB v2; GABA-A signalling; non-protein signaling; PMID 34417930, 23038269
- SLC6A6+GAD1: listed by CellChatDB v2; GABA-A signalling; non-protein signaling; PMID 34417930, 23038269
- SLC6A6+GAD2: listed by CellChatDB v2; GABA-A signalling; non-protein signaling; PMID 34417930, 23038269
- SLC6A8+GAD1: listed by CellChatDB v2; GABA-A signalling; non-protein signaling; PMID 34417930, 23038269
- SLC6A8+GAD2: listed by CellChatDB v2; GABA-A signalling; non-protein signaling; PMID 34417930, 23038269